Kinetic measurements of one enzymatic reaction
Arthrobacter nicotinovorans: nicotine blue oxidoreductase (EC 1.1.1.328), nboR (Q93NF6). Source: An NAD(P)H-nicotine blue oxidoreductase is part of the nicotine regulon and may protect Arthrobacter nicotinovorans from oxidative stress during nicotine catabolism (PMID 17293530).
  - forward direction; cofactor Riboflavin-5-phosphate
Enterococcus faecalis: NADH peroxidase (EC 1.11.1.1), npr (P37062). Source: Quinone reductase reaction catalyzed by Streptococcus faecalis NADH peroxidase (PMID 7756294).
  - forward direction; rate law Michaelis-Menten; pH 7.5, 25 °C; kcat/Km(Duroquinone) 9000 ± 200 M^-1 s^-1, Km(Duroquinone) 0.000136 ± 4e-05 M, kcat 1.2 ± 0.3 s^-1

Reaction: NADH + H+ + Duroquinone <-> NAD+ + Tetramethyl-hydroquinone (SABIO-RK)